Candidate Homo sapiens genes, from OCR of the figure and alias matching: ERBB2, VLDLR, ATP2A1, GOT1, IL2, SLC16A8, FTCD, GSS

Caption: Schematic diagram of the present research. Through integrated transcriptomic profiling and pharmacological network analysis, the current investigation revealed that QXTTF manifests its multicomponent therapeutic activity via coordinated regulation of eight putative target genes (ATP2A1, GOT1, SLC16A8, FTCD, ERBB2, GSS, VLDLR, and IL2). These molecular targets exhibit statistically significant enrichment in immune-related biological processes, particularly natural killer cell-mediated cytotoxicity, T-cell receptor signaling cascade, and B-cell receptor activation pathways. This integrated analysis substantiates that QXTTF mediates therapeutic effects on QDC through potential immunomodulatory mechanisms involving both innate and adaptive immune system regulation. QXTTF, Qi-Xu-Tiao-Ti Formula; QDC, qi-deficiency constitution
Paper: Immunomodulatory effects and mechanisms of Qi-Xu-Tiao-Ti formula in Qi-deficiency constitution: a randomized controlled trial integrated with multi-omics and network pharmacology analysis. Renyun Cui, et al. Front Immunol. 2025;16(NA). PMC12615400, F7
Pathway figure: Present research
